Pathway figure: Canonical signal transduction cascades in preclinical models of despair and major depressive disorder
Paper: Second messenger/signal transduction pathways in major mood disorders: moving from membrane to mechanism of action, part I: major depressive disorder. Mark J. Niciu, et al. CNS Spectr. ;18(5):231-241. PMC4955397, F1

Caption: Canonical signal transduction cascades in preclinical models of despair and major depressive disorder. On the left side of the figure, monoamine neurotransmitter binding to cognate receptors recruits G protein adapters to their intracellular C-terminal tail. This activates (Gs)/inhibits (Gi) the cAMP/PKA/CREB cascade. Adenylyl cyclase converts ATP-to-cAMP, which stimulates protein kinase A to phosphorylate CREB. Phospho-CREB translocates to the nucleus to stimulate transcription of target genes involved in neuroprotection, neurotransmission, and cytoskeletal dynamics. On the right, neurotrophins bind to their cognate receptor tyrosine kinases and induce the autophosphorylation of their intracellular domain(s). This recruits numerous adapter proteins to the plasma membrane and stimulates protein–protein interactions that culminate in the activation of Raf, a protein kinase. Raf activates the small molecule Ras to induce mitogen-activated protein kinase (MAPK). Like the cAMP/PKA/CREB cascade, the MAPK/ERK pathway culminates in nuclear translocation of transcription factors (including CREB) to the nucleus. There is also cross-talk between these two cascades (as depicted in the middle of the figure) via phosphoinosotides leading to Akt activation. Akt phosphorylates GSK-3β, which dissociates it from Axin and APC (“degradation complex”). This stabilizes β-catenin and facilitates its nuclear translocation. Please refer to the accompanying text for a discussion of intracellular second messenger/signal transduction aberrations in depression, normalizing responses with antidepressants, and experimental targets for future drug development. βAR, beta-adrenergic receptor; 5-HT, 5-hydroxytryptamine (serotonin); DR, dopamine receptor; Trk, tyrosine kinase; NT, neurotrophin; Flk [VEGF (vascular endothelial growth factor) receptor], fetal liver kinase; AC, adenylyl cyclase; ATP, adenosine triphosphate; cAMP, cyclic adenosine monophosphate; PDE, phosphodiesterase; CREB, cAMP-response element binding protein; LEF/TCF, lymphoid enhancer factor/T-cell factor; PP2A, protein phosphatase 2A; β-Arr, beta-arrestin; GSK-3β, glycogen synthase kinase-3 beta; APC, adenosis polyposis coli; β-Cat, beta-catenin; SHC, Src homology-2 domain containing (protein); Grb2, growth factor receptor-bound (protein) 2; Sos, son of sevenless; Ras, rat sarcoma; GTP, guanine triphosphate; GDP, guanine diphosphate; MAPKK, mitogen-activated protein kinase kinase; ERK, extracellular-regulated kinase.
